NDUFS3 (NADH dehydrogenase (ubiquinone) Fe-S protein 3, 30kDa (NADH-coenzyme Q reductase))
Signalling relations curated in SPIKE. Organism: Homo sapiens.

- Member of: IP sub-complex (complex)